DEK promoted EMT and angiogenesis through regulating PI3K/AKT/mTOR pathway in triple-negative breast cancer
DEK promoted EMT and angiogenesis through regulating PI3K/AKT/mTOR pathway in triple-negative breast cancer. Yang Yang, et al. Oncotarget. 2017 Nov 17;8(58):98708-98722. PMC5716761, F7

. Proposed models on the carcinogen function of DEK in EMT, angiogenesis and metastasis of TNBC.

Candidate Homo sapiens genes, from OCR of the figure and alias matching: DEK, MTOR, TSC1, CDH1
